Candidate Homo sapiens genes, from OCR of the figure and alias matching: AQP4, TLR4, CD55, CD59, NPS

Caption: The different roles of ependyma barrier to control the brain homeostasis and neurogenesis. Center, Schematic representation of ependyma epithelium showing the position of the stem cells and the astrocytes located in the subventricular zone. Ependyma provides metabolic support for the astrocytes and stem cells that are in close proximity and will create the proper environment for stem cell function by the various mechanisms represented in this figure. Ep, Ependyma; SC, stem cells; A, astrocytes. Top left, Ependyma actively controls water transport and ion homeostasis by the presence of aquaporins, channels to regulates water flow and osmotic pressure, and different types of cotransporters such as KCC or NKCC1. Top Center, Ependyma plays an active role in preventing infection by expressing receptors in its surface that can activate an immune response against viruses or bacteria. Some representative receptors for this purpose are CD55, or CD59. Additionally, ependyma present components of the complement pathway. The most representative is TLR4. Ependyma will sense and react to infections and will active the nearby microglia. Bottom Left, To control without completely blocking paracellular transport, ependymal cells presents adherent junctions generated by the interactions of cadherins and catenins in a homotypic fashion among apical-lateral surfaces of adjacent ependymal cells; Ependymal cells lack complete tight junctions. These associations are crucial to maintain the differentiation of the CSF and brain parenchyma environments. Bottom Right, Ependyma controls the concentration of surrounding regulatory peptides that are present in the CSF by expressing enzymes that break down the molecules that may affects the ependyma itself or the germinal matrix/subventricular zone. Therefore, ependyma controls growth factors, chemokines, hormones, and neuropeptides on itself and in brain parenchyma. Top Right, Ependyma prevents the diffusion of damaging molecules in the ventricular zone or in brain parenchyma by the presence of receptors located in their membrane. Ependyma presents receptors for drugs, pathological proteins, or enzymatic degradation products. If these products persist, the ependyma function is compromised.
Paper: Therapeutic strategies to recover ependymal barrier after inflammatory damage: relevance for recovering neurogenesis during development. Patricia Paez-Gonzalez, et al. Front Neurosci. 2023;17:1204197. PMC10308384, F5
Pathway figure: Therapeutic strategies to recover ependymal barrier after inflammatory damage: relevance for recovering neurogenesis during development
